Automatic matches of the figure's words to Homo sapiens gene names (unchecked): EGF, EGFR, TF

Caption: Proposed estrogen receptor (ER)-activated signaling pathways involved in vasodilation. 17β-Estradiol (E2) can activate a subpopulation of ER at the plasma membrane (mER) that interacts with adaptor proteins (adaptor) and signaling molecules such as c-Src (1), which is critical for down-stream ER-induced signaling via PI3K/Akt and MAPK pathways. E2 also binds to the G protein-coupled estrogen receptor GPER, which is primarily localized to the endoplasmic reticulum (2). GPER activates downstream effectors, such as adenylate cyclase (resulting in cAMP production), and c-Src. c-Src, in turn, activates matrix metalloproteinases (MMP), which cleave pro-heparin-bound-epidermal growth factor receptors (EGFR). EGFR leads to multiple downstream events, including activation of MAPK and PI3K. Once activated, PI3K can induce NO generation by NO synthase (NOS) in vascular endothelial (eNOS) or smooth muscle cells (nNOS). Membrane permeant NO, in turn, activates guanylate cyclase (resulting in cGMP production). The NO/cGMP pathway is involved in acute vasodilator mechanisms, such as protein kinase G (PKG)-dependent regulation of myosin light chain phosphorylation, and activation of large-conductance calcium-activated potassium (BKCa) channels. E2 also regulates cellular gene expression either via binding of ER dimers in the promotor region of target genes (3), through interaction of ER with other classes of transcription factors (TF) (4), or by regulation of TF phosphorylation (5). Target genes regulating vascular homeostasis include NOS and inflammatory cytokines. Adapted from Mol Cell Endocrinol, Vol. 308, Meyer, M.R., Haas, E., Prossnitz, E.R., Barton M, Non-genomic regulation of vascular cell function and growth by estrogen, Pages 9-16, ©2009, with permission from Elsevier.
Paper: THE G PROTEIN-COUPLED ESTROGEN RECEPTOR GPER/GPR30 AS A REGULATOR OF CARDIOVASCULAR FUNCTION. Matthias R. Meyer, et al. Vascul Pharmacol. ;55(1-3):17-25. PMC3216677, F1
Pathway figure: Proposed estrogen receptor (ER)-activated signaling pathways involved in vasodilation
